# Pramlintide acetate (USAN)
KEGG drug D05595
Also called: Symlin (TN)

Properties:
- Formula: (C171H267N51O53S2)x. (C2H4O2)x. yH2O
- Type: Peptide
- Sequence: Lys Cys Asn Thr Ala Thr Cys Ala Thr Gln Arg Leu Ala Asn Phe Leu Val His Ser Ser Asn Asn Phe Gly Pro Ile Leu Pro Pro Thr Asn Val Gly Ser Asn Thr Tyr-NH2 (Disulfide bridge: 2-7)

Efficacy:
- Antidiabetic

Diseases:
- Type 1 or type 2 diabetes

Targets:
- CALCR
- CALCRL

Pathways of the targets:
- Neuroactive ligand-receptor interaction (hsa04080)
- Hormone signaling (hsa04081)

Class:
- Antidiabetic agent
- DG02044  Hypoglycemic agent

Classification:
- Anatomical Therapeutic Chemical (ATC) classification > A ALIMENTARY TRACT AND METABOLISM > A10 DRUGS USED IN DIABETES > A10B BLOOD GLUCOSE LOWERING DRUGS, EXCL. INSULINS > A10BX Other blood glucose lowering drugs, excl. insulins > A10BX05 Pramlintide
- USP drug classification > Blood Glucose Regulators > Antidiabetic Agents > Glucose Control Agents, Other > Pramlintide
- Drug groups > Antidiabetic agent > DG02044  Hypoglycemic agent > DG00120  Pramlintide
- Target-based classification of drugs > G Protein-coupled receptors > Secretin receptor family > Calcitonin > CALCR
- Target-based classification of drugs > G Protein-coupled receptors > Secretin receptor family > Calcitonin > CALCRL
- New drug approvals in the USA [br08319.html] > New molecular entities and new therapeutic biological products
- New drug approvals in the USA, Europe and Japan [br08328.html] > Approval dates by FDA, EMA and PMDA

Comment:
- analog of Amylin
- Treatment of metabolic disorders
- ATC code: A10BX05
- Chemical structure group: DG00120
- Product (DG00120): D05595<US>

Cross-references:
- CAS: 196078-30-5
- PubChem: 47207258
